# 3.1.4
Organism: Homo sapiens
Source: Almen2009, classes

Members (11):
ENPP2, ENPP4, ENPP5, NAGPA, PDE3A, PDE3B, PLD3, SMPD1, SMPD2, SMPD3, SMPD4